Aryl hydrocarbon receptor activation leading to impaired lung function through AHR-ARNT toxicity pathway
Adverse outcome pathway 418, AOP-Wiki. Short name: AHR activation decreasing lung function via AHR-ARNT tox path

Events in order:
1. Key event: Activation, AhR [molecular level]
2. Key event: Altered gene expression, AHR nuclear translocator (ARNT)-dependent pathway [molecular level]
3. Key event: Increase, Reactive oxygen species [cellular level]
4. Key event: Increase, Cell death [cellular level]
5. Key event: Decrease, Lung function [individual level]